SHH
Organism: Homo sapiens
Protein name: Sonic hedgehog protein

Receptors in cell-cell communication lists:
PTCH1 (Protein patched homolog 1): listed by Baccin 2019 (via LIANA), CellCall (via LIANA), CellTalkDB, Cellinker (via LIANA), ConnectomeDB2025, EMBRACE (via LIANA), HPMR (via LIANA), ICELLNET (via LIANA), ICELLNET v2, Kirouac 2010 (via LIANA), LRdb, NicheNet v1, NicheNet v2, OmniPath ligrecextra, Ramilowski 2015, Raredon 2019, connectomeDB2020, iTALK; secreted ligand; inferred from the human pair; literature supported; inhibition; SHH; PMID 27647915, 9811851, 16867986, 10050855, 29954986, 14556242, 30139912, 31548691, 21339334, 20083481, 16282375, 31555730, 29995851, 15618519, 30613383, 31127104, 19561609, 23331499, 8906787
BOC (Brother of CDO): listed by Baccin 2019 (via LIANA), CellTalkDB, Cellinker (via LIANA), ConnectomeDB2025, EMBRACE (via LIANA), HPMR (via LIANA), LIANA consensus, LRdb, NicheNet v1, NicheNet v2, OmniPath ligrecextra, Ramilowski 2015, Raredon 2019, connectomeDB2020, iTALK; secreted ligand; literature supported; stimulation; SHH; PMID 17086203, 16647304, 30613383
HHIP (Hedgehog-interacting protein): listed by Baccin 2019 (via LIANA), CellPhoneDB v5, CellTalkDB, Cellinker (via LIANA), ConnectomeDB2025, EMBRACE (via LIANA), LIANA consensus, LRdb, NicheNet v1, NicheNet v2, OmniPath ligrecextra, Ramilowski 2015, Raredon 2019, connectomeDB2020, iTALK; Signaling by Sonic hedgehog; ligand-ligand; inhibitory; secreted ligand; inferred from the human pair; literature supported; stimulation; SHH; PMID 10050855, 19561611, 19561609
CDON (Cell adhesion molecule-related/down-regulated by oncogenes): listed by Baccin 2019 (via LIANA), CellTalkDB, Cellinker (via LIANA), ConnectomeDB2025, EMBRACE (via LIANA), LIANA consensus, LRdb, NicheNet v1, NicheNet v2, OmniPath ligrecextra, Ramilowski 2015, Raredon 2019, connectomeDB2020, iTALK; secreted ligand; literature supported; stimulation; SHH; PMID 17086203, 16647304, 20519495
LRP2 (Low-density lipoprotein receptor-related protein 2): listed by Baccin 2019 (via LIANA), CellTalkDB, Cellinker (via LIANA), ConnectomeDB2025, EMBRACE (via LIANA), LIANA consensus, LRdb, NicheNet v1, NicheNet v2, OmniPath ligrecextra, Ramilowski 2015, connectomeDB2020, iTALK; secreted ligand; inferred from the human pair; literature supported; predicted; PMID 16828734, 22340494, 30613383
PTCH2 (Protein patched homolog 2): listed by Baccin 2019 (via LIANA), CellTalkDB, Cellinker (via LIANA), ConnectomeDB2025, EMBRACE (via LIANA), LRdb, NicheNet v1, NicheNet v2, OmniPath ligrecextra, Qiao 2014, Ramilowski 2015, connectomeDB2020, iTALK; secreted ligand; inferred from the human pair; literature supported; predicted; stimulation; PMID 9811851, 23331499
SMO (Protein smoothened): listed by Baccin 2019 (via LIANA), CellTalkDB, Cellinker (via LIANA), EMBRACE (via LIANA), HPMR (via LIANA), Kirouac 2010 (via LIANA), LRdb, NicheNet v1, NicheNet v2, OmniPath ligrecextra, Ramilowski 2015, connectomeDB2020, iTALK; secreted ligand; literature supported; stimulation; PMID 16867986, 8906787
GPC5 (Glypican-5): listed by Baccin 2019 (via LIANA), CellTalkDB, Cellinker (via LIANA), ConnectomeDB2025, EMBRACE (via LIANA), LIANA consensus, LRdb, OmniPath ligrecextra, Ramilowski 2015, connectomeDB2020, iTALK; secreted ligand; literature supported; PMID 21339334
GAS1 (Growth arrest-specific protein 1): listed by CellTalkDB, Cellinker (via LIANA), ConnectomeDB2025, LIANA consensus, LRdb, connectomeDB2020; secreted ligand; inferred from the human pair; PMID 17848687, 25535338
GPC1 (Glypican-1): listed by CellTalkDB, ConnectomeDB2025, LIANA consensus; inferred from the human pair; PMID 23931997
PTCH1+SMO: listed by CellChatDB (via LIANA), CellChatDB v2, LIANA consensus; HH signalling; secreted signaling; KEGG: hsa04340; PMID 25701396
PTCH2+SMO: listed by CellChatDB (via LIANA), CellChatDB v2, LIANA consensus; HH signalling; secreted signaling; KEGG: hsa04340; PMID 25701396
SCUBE2 (Signal peptide, CUB and EGF-like domain-containing protein 2): listed by CellTalkDB, LIANA consensus; PMID 19480626
BOC+PTCH1: listed by OmniPath ligrecextra
BOC+PTCH2: listed by OmniPath ligrecextra
CDON+PTCH1: listed by OmniPath ligrecextra
CDON+PTCH2: listed by OmniPath ligrecextra
DERL1 (Derlin-1): listed by NicheNet v1; predicted
GAS1+PTCH1: listed by OmniPath ligrecextra
GAS1+PTCH2: listed by OmniPath ligrecextra
GPC6 (Glypican-6): listed by ConnectomeDB2025; inferred from the human pair; PMID 28696225
PTCH1+BOC: listed by CellPhoneDB v5; Signaling by Sonic hedgehog; ligand-receptor
PTCH1+CDON: listed by CellPhoneDB v5; Signaling by Sonic hedgehog; ligand-receptor
PTCH1+GAS1: listed by CellPhoneDB v5; Signaling by Sonic hedgehog; ligand-receptor
PTCH2+BOC: listed by CellPhoneDB v5; Signaling by Sonic hedgehog; ligand-receptor; PMID 25448692
PTCH2+CDON: listed by CellPhoneDB v5; Signaling by Sonic hedgehog; ligand-receptor; PMID 25448692
PTCH2+GAS1: listed by CellPhoneDB v5; Signaling by Sonic hedgehog; ligand-receptor; PMID 25448692